Organism: Homo sapiens

Complexes listed under this subunit:
1. [this subunit] x2 [PDB; PDB:4xuf]
2. [this subunit] x4, FLT3LG x4 [PDB; PDB:7qdp, PDB:3qs9, PDB:3qs7, PDB:7zv9]

Subunit: FLT3